MNXR99503: Release of Fe(II) from transferrin

Reaction: Fe(2+) + Apotransferrin = Transferrin[Fe(II)]2
Not balanced or not checked.
Compounds:
- Fe(2+) (MNXM1370983; chebi:29033), Fe, charge 2, SMILES [Fe+2]
- Apotransferrin (MNXM8317; chebi:2786)
- Transferrin[Fe(II)]2 (MNXM21532; keggC:C03029)

The same reaction in each source database:
- BiGG FE2TFENR (Release of Fe(II) from transferrin): Apotransferrin + Fe2+ mitochondria = Transferrin[Fe(II)]2
- ModelSEED rxn35393 (release of Fe(II) from transferrin; R_FE2TFENR): Transferrin[Fe(II)]2 = Fe+2 + Apotransferrin
